MNXR143332: RE0864

Reaction: Fructoselysine 3-phosphate (MNXM167748) + H(+) (MNXM1) + ADP (MNXM40333) = ATP (MNXM3) + 1-deoxy-1-(N6-lysino)-D-fructose (MNXM725871)
Mass and charge balanced.

The same reaction in each source database:
- BiGG RE0864C (RE0864): ADP C10H12N5O10P2 + H+ + Fructoselysine 3-phosphate = ATP C10H12N5O13P3 + 1-deoxy-1-(N6-lysino)-D-fructose
- VMH RE0864C: ATP + 1-deoxy-1-(N6-lysino)-D-fructose => h + ADP + fructoselysine 3-phosphate
